UMP biosynthesis via de novo pathway in Bacillus cereus (strain ATCC 14579 / DSM 31 / CCUG 7414 / JCM 2152 / NBRC 15305 / NCIMB 9373 / NCTC 2599 / NRRL B-3711)

Class: Pyrimidine metabolism

Sub-pathway: (S)-dihydroorotate from bicarbonate
Step 1 of 3: Carbamoyl phosphate synthase small chain, gene carA (BC_3887), UniProt Q819S2, EC 6.3.5.5
  hydrogencarbonate + L-glutamine + 2 ATP + H2O = carbamoyl phosphate + L-glutamate + 2 ADP + phosphate + 2 H(+) [RHEA:18633]
  L-glutamine + H2O = L-glutamate + NH4(+) [RHEA:15889]
  Function: Small subunit of the glutamine-dependent carbamoyl phosphate synthetase (CPSase). CPSase catalyzes the formation of carbamoyl phosphate from the ammonia moiety of glutamine, carbonate, and phosphate donated by ATP, constituting the first step of 2 biosynthetic pathways, one leading to arginine and/or urea and the other to pyrimidine nucleotides. The small subunit (glutamine amidotransferase) binds and cleaves glutamine to supply the large subunit with the substrate ammonia.
  Evidence for the pathway: by sequence model
Step 1 of 3: Carbamoyl phosphate synthase large chain, gene carB (BC_3886), UniProt Q819S3, EC 6.3.4.16, 6.3.5.5
  hydrogencarbonate + L-glutamine + 2 ATP + H2O = carbamoyl phosphate + L-glutamate + 2 ADP + phosphate + 2 H(+) [RHEA:18633]
  hydrogencarbonate + NH4(+) + 2 ATP = carbamoyl phosphate + 2 ADP + phosphate + 2 H(+) [RHEA:18029]
  Cofactors: Mg(2+), Mn(2+)
  Evidence for the pathway: by sequence model
Step 2 of 3: Aspartate carbamoyltransferase catalytic subunit, gene pyrB (BC_3889), UniProt Q819S0, EC 2.1.3.2
  carbamoyl phosphate + L-aspartate = N-carbamoyl-L-aspartate + phosphate + H(+) [RHEA:20013]
  Function: Catalyzes the condensation of carbamoyl phosphate and aspartate to form carbamoyl aspartate and inorganic phosphate, the committed step in the de novo pyrimidine nucleotide biosynthesis pathway.
  Evidence for the pathway: by sequence model
Step 3 of 3: Dihydroorotase, gene pyrC (BC_3888), UniProt Q819S1, EC 3.5.2.3
  (S)-dihydroorotate + H2O = N-carbamoyl-L-aspartate + H(+) [RHEA:24296]
  Cofactors: Zn(2+)
  Evidence for the pathway: by sequence model

Sub-pathway: orotate from (S)-dihydroorotate (NAD(+) route)
Step 1 of 1: Dihydroorotate dehydrogenase B (NAD(+)), catalytic subunit, gene pyrD (BC_3884), UniProt Q819S5, EC 1.3.1.14
  (S)-dihydroorotate + NAD(+) = orotate + NADH + H(+) [RHEA:13513]
  Cofactors: FMN
  Location: Cytoplasm
Step 1 of 1: Dihydroorotate dehydrogenase B (NAD(+)), electron transfer subunit, gene pyrK (BC_3885), UniProt Q819S4
  Cofactors: [2Fe-2S] cluster, FAD
  Function: Responsible for channeling the electrons from the oxidation of dihydroorotate from the FMN redox center in the PyrD type B subunit to the ultimate electron acceptor NAD(+).
  Evidence for the pathway: by sequence model

Sub-pathway: UMP from orotate
Step 1 of 2: Orotate phosphoribosyltransferase, gene pyrE (BC_3882), UniProt Q819S7, EC 2.4.2.10
  orotidine 5'-phosphate + diphosphate = orotate + 5-phospho-alpha-D-ribose 1-diphosphate [RHEA:10380]
  Cofactors: Mg(2+)
  Function: Catalyzes the transfer of a ribosyl phosphate group from 5-phosphoribose 1-diphosphate to orotate, leading to the formation of orotidine monophosphate (OMP).
  Evidence for the pathway: by sequence model
Step 2 of 2: Orotidine 5'-phosphate decarboxylase, gene pyrF (BC_3883), UniProt Q819S6, EC 4.1.1.23
  orotidine 5'-phosphate + H(+) = UMP + CO2 [RHEA:11596]
  Evidence for the pathway: by sequence model
